Pathway: protein pupylation
Organism: Mycobacterium sp. (strain KMS)

Class: Protein modification

Member: Pup--protein ligase, gene pafA (Mkms_2512), UniProt A1UFV1, EC 6.3.1.19
  ATP + [prokaryotic ubiquitin-like protein]-L-glutamate + [protein]-L-lysine = ADP + phosphate + N(6)-([prokaryotic ubiquitin-like protein]-gamma-L-glutamyl)-[protein]-L-lysine.
  Evidence for the pathway: by sequence model
